Pathway figure: Caveolin-1 in Sepsis – A Mini-Review
Paper: Role of Caveolin-1 in Sepsis – A Mini-Review. Pamella Silva Lannes-Costa, et al. Front Immunol. 2022;13:902907. PMC9334647, F2
Possible Homo sapiens genes, matched automatically to the figure's text: RAC1, VEGFA, CAV1

Caption: Model of the molecular mechanism underlying the role of Cav–1 in bacterial and HIV invasion: (A) Salmonella typhimurium delivers SopE effector proteins into the host cell through a type III secretion system. SopE activates Rac1 leading to the activation of actin reorganization. Cav–1 interacts directly with these proteins to form a complex, enhancing Salmonella invasion into host cells. Listeria monocytogenes can trigger Cav–1 endocytosis for cell–to–cell transfer involving actin filaments. Pseudomonas aeruginosa, Escherichia coli and Trichomonas vaginalis empregues Cav–1–mediated endocytosis to invade host cells. Klebsiella pneumoniae affects both systemic and local production of proinflammatory cytokines via the actions of STAT5 and the GSK3β–β–catenin–Akt pathway. (B) Endocytosis of E. coli is regulated by the small GTPase Rab5 through interaction with Cav–1 and plays multiple roles in the VEGFA–induced signaling cascade to enhance permeability in human endothelial cells. HIV also induces endothelial cell dysfunctions through Cav–1.
